MicroRNA chemical modifications in post-transcriptional gene silencing and human diseases
MicroRNA chemical modifications in post-transcriptional gene silencing and human diseases. Amin Alaei, et al. Mol Ther Nucleic Acids. 2025 Dec 09;36(4). PMC12744855, F5

Pseudouridylation and phosphorylation in miRNA processing and stability(A) The figure provides a detailed representation of the miRNA biogenesis pathway, with a specific focus on the role of pseudouridylation, a critical post-transcriptional modification, in modulating miRNA processing and stability. In the nucleus, RNA Pol II transcribes the miRNA gene, yielding pri-miRNA, which undergoes pseudouridylation mediated by PUS10 and TruB1.96,97 This modification stabilizes secondary structures and enhances the processing of miRNA. Pseudouridylation influences miRNA function by facilitating miRNA maturation, enhancing the efficiency of pri-miRNA processing into pre-miRNA, stabilizing miRNA secondary structures, preserving their integrity, and ensuring proper functionality in gene regulatory networks. (B) The figure highlights the regulatory influence of phosphorylation, a key post-transcriptional modification, on miRNA processing and stability.228 Phosphorylation of miRNAs occurs at the 5′ end, where a phosphate group is added, enhancing their stability and interaction with the Ago protein. This modification is crucial for seed-based targeting, as the phosphorylated 5′ end improves miRNA binding to the 3′ UTR of target mRNAs, leading to efficient suppression of mRNA and protein expression. Additionally, phosphorylation enhances the potency of single-stranded miRNAs, increasing their effectiveness in mRNA knockdown. Substituting or removing the phosphate group at key positions, such as position 2, significantly reduces miRNA activity, emphasizing the importance of precise phosphorylation in miRNA-mediated gene regulation. RNA Pol II, RNA polymerase II; PUS10, pseudouridine synthases 10; TruB1, TruB pseudouridine synthase family member 1; UTR, untranslated region; P, phosphate
